Reaction: Methyl nogalonate <=> Dihydro-NAME
KEGG reaction R06678

Equation:
Methyl nogalonate <=> Dihydro-NAME

Compounds:
- Methyl nogalonate (C12415, C21H16O8)
- Dihydro-NAME (C12418, C21H18O8)

Substrate-product pairs:
- Methyl nogalonate / Dihydro-NAME (RC00117)

Pathways:
- Biosynthesis of type II polyketide products (map01057)

Comment:
- ketoreductase
